Organism: Arabidopsis thaliana
Source: PlantGSEA

Genes (15):
- AT1G69190 (Dihydropterin pyrophosphokinase / Dihydropteroate synthase)
- NUDX1 (nudix hydrolase 1)
- DFC (DHFS-FPGS homolog C)
- ADCL (D-aminoacid aminotransferase-like PLP-dependent enzymes superfamily protein)
- GLA1 (Folylpolyglutamate synthetase family protein)
- THY-2 (thymidylate synthase 2)
- THY-1 (thymidylate synthase 1)
- emb1997 (para-aminobenzoate (PABA) synthase family protein)
- FOLB1 (Dihydroneopterin aldolase)
- DFD (DHFS-FPGS homolog D)
- AT2G21550 (Bifunctional dihydrofolate reductase/thymidylate synthase)
- DFB (DHFS-FPGS homolog B)
- THFS (10-formyltetrahydrofolate synthetase)
- AT3G07270 (GTP cyclohydrolase I)
- AT4G30000 (Dihydropterin pyrophosphokinase / Dihydropteroate synthase)

Set: TETRAHYDROFOLATE_BIOSYNTHESIS_II
tetrahydrofolate biosynthesis II
Collection: other
